Prostaglandin H2
Homo sapiens, Comparative Toxicogenomics Database, MeSH D044262

Interactions in context:
- GSTM2 protein affects the metabolism of Prostaglandin H2 (PMID 10905636)
- GSTM3 protein affects the metabolism of Prostaglandin H2 (PMID 10905636)
